Hnrnph1 (MGI:MGI:1891925)
GO-CAM causal activity model. Organism: Mus musculus.

Annotated activities:
- Hnrnph1 acts causally upstream of or within cellular response to interleukin-7 [PMID 29581031]